proline utilization trans-activator
KEGG ortholog K09248
Symbol: PUT3

Functional classification:
KEGG Orthology (KO) > Brite Hierarchies > Protein families: genetic information processing > Transcription factors
Transcription factors > Eukaryotic type > Zinc finger > Cys6 metabolic regulators in fungi

Genes in model organisms:
Saccharomyces cerevisiae (budding yeast): PUT3

References:
Des Etages SA et al. Conformational changes play a role in regulating the activity of the proline utilization pathway-specific regulator in Saccharomyces cerevisiae. Mol Microbiol 40:890-9 (2001) doi:10.1046/j.1365-2958.2001.02432.x
Todd RB and Andrianopoulos A. Evolution of a fungal regulatory gene family: the Zn(II)2Cys6 binuclear cluster DNA binding motif. Fungal Genet Biol 21:388-405 (1997) PMID:9290251
des Etages SA et al. Functional analysis of the PUT3 transcriptional activator of the proline utilization pathway in Saccharomyces cerevisiae. Genetics 142:1069-82 (1996) PMID:8846888
